MNXR201034: reaction in the MetaNetX namespace

Reaction: GDP + an alpha-Neu5Ac-(2->3)-beta-D-Gal-(1->4)-beta-D-GlcNAc-(1->3)-beta-D-Gal-(1->4)-[alpha-L-Fuc-(1->3)]-beta-D-GlcNAc derivative = an alpha-Neu5Ac-(2->3)-beta-D-Gal-(1->4)-beta-D-GlcNAc-(1->3)-beta-D-Gal-(1->4)-beta-D-GlcNAc derivative + GDP-beta-L-fucose
Not balanced or not checked.
Compounds:
- GDP (MNXM1103285; chebi:58189), C10H12N5O11P2, charge -3, SMILES NC1=NC2=C(N=CN2[C@@H]2O[C@H](COP(=O)([O-])OP(=O)([O-])[O-])[C@@H](O)[C@H]2O)C(=O)N1
- an alpha-Neu5Ac-(2->3)-beta-D-Gal-(1->4)-beta-D-GlcNAc-(1->3)-beta-D-Gal-(1->4)-[alpha-L-Fuc-(1->3)]-beta-D-GlcNAc derivative (MNXM743565; chebi:145343), C45H73N3O33*, charge -1, SMILES [*]O[C@@H]1O[C@H](CO)[C@@H](O[C@@H]2O[C@H](CO)[C@H](O)[C@H](O[C@@H]3O[C@H](CO)[C@@H](O[C@@H]4O[C@H](CO)[C@H](O)[C@H](O[C@]5(C(=O)[O-])C[C@H](O)[C@@H](NC(C)=O)[C@H]([C@H](O)[C@H](O)CO)O5)[C@H]4O)[C@H](O)[C@H]3NC(C)=O)[C@H]2O)[C@H](O[C@@H]2O[C@@H](C)[C@@H](O)[C@@H](O)[C@@H]2O)[C@H]1NC(C)=O
- an alpha-Neu5Ac-(2->3)-beta-D-Gal-(1->4)-beta-D-GlcNAc-(1->3)-beta-D-Gal-(1->4)-beta-D-GlcNAc derivative (MNXM1133721; chebi:176900), C39H63N3O29*, charge -1, SMILES [*]O[C@@H]1O[C@H](CO)[C@@H](O[C@@H]2O[C@H](CO)[C@H](O)[C@H](O[C@@H]3O[C@H](CO)[C@@H](O[C@@H]4O[C@H](CO)[C@H](O)[C@H](O[C@]5(C(=O)[O-])C[C@H](O)[C@@H](NC(C)=O)[C@H]([C@H](O)[C@H](O)CO)O5)[C@H]4O)[C@H](O)[C@H]3NC(C)=O)[C@H]2O)[C@H](O)[C@H]1NC(C)=O
- GDP-beta-L-fucose (MNXM1364176; chebi:57273), C16H23N5O15P2, charge -2, SMILES C[C@@H]1O[C@H](OP(=O)([O-])OP(=O)([O-])OC[C@H]2O[C@@H](N3C=NC4=C3N=C(N)NC4=O)[C@H](O)[C@@H]2O)[C@@H](O)[C@H](O)[C@@H]1O

The same reaction in each source database:
- Rhea 68044: an alpha-Neu5Ac-(2->3)-beta-D-Gal-(1->4)-beta-D-GlcNAc-(1->3)-beta-D-Gal-(1->4)-beta-D-GlcNAc derivative + GDP-beta-L-fucose = an alpha-Neu5Ac-(2->3)-beta-D-Gal-(1->4)-beta-D-GlcNAc-(1->3)-beta-D-Gal-(1->4)-[alpha-L-Fuc-(1->3)]-beta-D-GlcNAc derivative + GDP + H(+)
